# carbamoyl phosphate synthetase

Organism: Arabidopsis thaliana

## Reactions catalysed
Hydrogen carbonate + Water + L-Glutamine + 2 Adenosine triphosphate => 2 Adenosine diphosphate + Phosphate + L-Glutamic acid + 2 Hydrogen Ion + Carbamoyl phosphate
Hydrogen carbonate + Water + L-Glutamine + Adenosine triphosphate => Adenosine diphosphate + Phosphate + L-Glutamic acid + Carbamoyl phosphate

## Subunits
Carbamoyl-phosphate synthase large chain, chloroplastic (CARB, UniProt Q42601), 2 copies, EC 6.3.5.5. Involved in arginine biosynthesis. Required for mesophyll development.
Carbamoyl-phosphate synthase small chain, chloroplastic (CARA, UniProt Q9LVW7), 2 copies, EC 6.3.5.5. Involved in arginine biosynthesis. Required for mesophyll development.